RHEA:58140: acetyl-AMP + cytidine(34) in elongator tRNA(Met) = N(4)-acetylcytidine(34) in elongator tRNA(Met) + AMP + H(+)

Participants:
- acetyl-AMP [acetyl-AMP(1−)]: CHEBI:142453; formula C12H15N5O8P, charge -1; SMILES CC(=O)OP(=O)([O-])OC[C@H]1O[C@@H](n2cnc3c(N)ncnc32)[C@H](O)[C@@H]1O
- cytidine(34) in elongator tRNA(Met): GENERIC:10693; reactive part CMP residue (CHEBI:82748, position 34)
- N(4)-acetylcytidine(34) in elongator tRNA(Met): GENERIC:10694; reactive part N(4)-acetylcytidine 5'-phosphate residue (CHEBI:74900, position 34)
- AMP [adenosine 5'-monophosphate(2−)]: CHEBI:456215; formula C10H12N5O7P, charge -2; SMILES Nc1ncnc2c1ncn2[C@@H]1O[C@H](COP(=O)([O-])[O-])[C@@H](O)[C@H]1O
- H(+) [hydron]: CHEBI:15378; formula H, charge 1; SMILES [H+]
Reaction SMILES (left to right): CC(=O)OP(=O)([O-])OC[C@H]1O[C@@H](N2C=NC3=C2N=CN=C3N)[C@H](O)[C@@H]1O.*O[C@H]1[C@@H](O)[C@H](N2C=CC(N)=NC2=O)O[C@@H]1COP(*)(=O)[O-]>>*O[C@H]1[C@@H](O)[C@H](N2C=CC(NC(C)=O)=NC2=O)O[C@@H]1COP(*)(=O)[O-].NC1=NC=NC2=C1N=CN2[C@@H]1O[C@H](COP(=O)([O-])[O-])[C@@H](O)[C@H]1O.[H+]
Status: approved, chemically balanced.
Cross-references: MetaCyc RXN-24341
Comment: RHEA:58140 part of RHEA:58144

Enzymes curated in Swiss-Prot (153 proteins, 153 organisms):
- Bacillus subtilis (strain 168): tmcAL, tRNA(Met) cytidine acetate ligase (O34513; physiological direction left-to-right; experimental; PMID:30150682)
- Acetivibrio thermocellus (strain ATCC 27405 / DSM 1237 / JCM 9322 / NBRC 103400 / NCIMB 10682 / NRRL B-4536 / VPI 7372) (Clostridium thermocellum): tmcAL, tRNA(Met) cytidine acetate ligase (A3DF04; physiological direction left-to-right; by sequence model)
- Agathobacter rectalis (strain ATCC 33656 / DSM 3377 / JCM 17463 / KCTC 5835 / VPI 0990) (Eubacterium rectale): tmcAL, tRNA(Met) cytidine acetate ligase (C4Z916; physiological direction left-to-right; by sequence model)
- Alkaliphilus metalliredigens (strain QYMF): tmcAL, tRNA(Met) cytidine acetate ligase (A6TRU7; physiological direction left-to-right; by sequence model)
- Alkaliphilus oremlandii (strain OhILAs) (Clostridium oremlandii (strain OhILAs)): tmcAL, tRNA(Met) cytidine acetate ligase (A8MHA3; physiological direction left-to-right; by sequence model)
- Anoxybacillus flavithermus (strain DSM 21510 / WK1): tmcAL, tRNA(Met) cytidine acetate ligase (B7GGJ8; physiological direction left-to-right; by sequence model)
- Bacillus anthracis: tmcAL, tRNA(Met) cytidine acetate ligase (Q81W47; physiological direction left-to-right; by sequence model)
- Bacillus anthracis (strain A0248): tmcAL, tRNA(Met) cytidine acetate ligase (C3P6T3; physiological direction left-to-right; by sequence model)
- Bacillus anthracis (strain CDC 684 / NRRL 3495): tmcAL, tRNA(Met) cytidine acetate ligase (C3LHZ0; physiological direction left-to-right; by sequence model)
- Bacillus cereus (strain 03BB102): tmcAL, tRNA(Met) cytidine acetate ligase (C1EPT9; physiological direction left-to-right; by sequence model)
- Bacillus cereus (strain AH187): tmcAL, tRNA(Met) cytidine acetate ligase (B7HMA5; physiological direction left-to-right; by sequence model)
- Bacillus cereus (strain AH820): tmcAL, tRNA(Met) cytidine acetate ligase (B7JK13; physiological direction left-to-right; by sequence model)
- Bacillus cereus (strain ATCC 10987 / NRS 248): tmcAL, tRNA(Met) cytidine acetate ligase (Q732E3; physiological direction left-to-right; by sequence model)
- Bacillus cereus (strain ATCC 14579 / DSM 31 / CCUG 7414 / JCM 2152 / NBRC 15305 / NCIMB 9373 / NCTC 2599 / NRRL B-3711): tmcAL, tRNA(Met) cytidine acetate ligase (P0C0A4; physiological direction left-to-right; by sequence model)
- Bacillus cereus (strain Q1): tmcAL, tRNA(Met) cytidine acetate ligase (B9IW02; physiological direction left-to-right; by sequence model)
- Bacillus cereus (strain ZK / E33L): tmcAL, tRNA(Met) cytidine acetate ligase (Q636A1; physiological direction left-to-right; by sequence model)
- Bacillus cytotoxicus (strain DSM 22905 / CIP 110041 / 391-98 / NVH 391-98): tmcAL, tRNA(Met) cytidine acetate ligase (A7GRV4; physiological direction left-to-right; by sequence model)
- Bacillus licheniformis (strain ATCC 14580 / DSM 13 / JCM 2505 / CCUG 7422 / NBRC 12200 / NCIMB 9375 / NCTC 10341 / NRRL NRS-1264 / Gibson 46): tmcAL, tRNA(Met) cytidine acetate ligase (Q65JZ6; physiological direction left-to-right; by sequence model)
- Bacillus mycoides (strain KBAB4) (Bacillus weihenstephanensis): tmcAL, tRNA(Met) cytidine acetate ligase (A9VU87; physiological direction left-to-right; by sequence model)
- Bacillus thuringiensis (strain Al Hakam): tmcAL, tRNA(Met) cytidine acetate ligase (A0RHU5; physiological direction left-to-right; by sequence model)
- Bacillus thuringiensis subsp. konkukian (strain 97-27): tmcAL, tRNA(Met) cytidine acetate ligase (Q6HEN9; physiological direction left-to-right; by sequence model)
- Bacillus velezensis (strain DSM 23117 / BGSC 10A6 / LMG 26770 / FZB42) (Bacillus amyloliquefaciens subsp. plantarum): tmcAL, tRNA(Met) cytidine acetate ligase (A7Z4C9; physiological direction left-to-right; by sequence model)
- Caldanaerobacter subterraneus subsp. tengcongensis (strain DSM 15242 / JCM 11007 / NBRC 100824 / MB4) (Thermoanaerobacter tengcongensis): tmcAL, tRNA(Met) cytidine acetate ligase (Q8R9V2; physiological direction left-to-right; by sequence model)
- Caldicellulosiruptor bescii (strain ATCC BAA-1888 / DSM 6725 / KCTC 15123 / Z-1320) (Anaerocellum thermophilum): tmcAL, tRNA(Met) cytidine acetate ligase (B9MRM7; physiological direction left-to-right; by sequence model)
- Caldicellulosiruptor saccharolyticus (strain ATCC 43494 / DSM 8903 / Tp8T 6331): tmcAL, tRNA(Met) cytidine acetate ligase (A4XKE6; physiological direction left-to-right; by sequence model)
- Clostridioides difficile (strain 630) (Peptoclostridium difficile): tmcAL, tRNA(Met) cytidine acetate ligase (Q18B37; physiological direction left-to-right; by sequence model)
- Clostridium acetobutylicum (strain ATCC 824 / DSM 792 / JCM 1419 / IAM 19013 / LMG 5710 / NBRC 13948 / NRRL B-527 / VKM B-1787 / 2291 / W): tmcAL, tRNA(Met) cytidine acetate ligase (Q97IA9; physiological direction left-to-right; by sequence model)
- Clostridium botulinum (strain 657 / Type Ba4): tmcAL, tRNA(Met) cytidine acetate ligase (C3L0J1; physiological direction left-to-right; by sequence model)
- Clostridium botulinum (strain ATCC 19397 / Type A): tmcAL, tRNA(Met) cytidine acetate ligase (A7FW56; physiological direction left-to-right; by sequence model)
- Clostridium botulinum (strain Hall / ATCC 3502 / NCTC 13319 / Type A): tmcAL, tRNA(Met) cytidine acetate ligase (A5I4R8; physiological direction left-to-right; by sequence model)
- Clostridium botulinum (strain Kyoto / Type A2): tmcAL, tRNA(Met) cytidine acetate ligase (C1FSR0; physiological direction left-to-right; by sequence model)
- Clostridium botulinum (strain Langeland / NCTC 10281 / Type F): tmcAL, tRNA(Met) cytidine acetate ligase (A7GG76; physiological direction left-to-right; by sequence model)
- Clostridium botulinum (strain Loch Maree / Type A3): tmcAL, tRNA(Met) cytidine acetate ligase (B1KX40; physiological direction left-to-right; by sequence model)
- Clostridium botulinum (strain Okra / Type B1): tmcAL, tRNA(Met) cytidine acetate ligase (B1IIK1; physiological direction left-to-right; by sequence model)
- Clostridium kluyveri (strain ATCC 8527 / DSM 555 / NBRC 12016 / NCIMB 10680 / K1): tmcAL, tRNA(Met) cytidine acetate ligase (A5N800; physiological direction left-to-right; by sequence model)
- Clostridium kluyveri (strain NBRC 12016): tmcAL, tRNA(Met) cytidine acetate ligase (B9E1G1; physiological direction left-to-right; by sequence model)
- Clostridium novyi (strain NT): tmcAL, tRNA(Met) cytidine acetate ligase (A0Q0Z7; physiological direction left-to-right; by sequence model)
- Clostridium perfringens (strain 13 / Type A): tmcAL, tRNA(Met) cytidine acetate ligase (Q8XJN0; physiological direction left-to-right; by sequence model)
- Clostridium perfringens (strain ATCC 13124 / DSM 756 / JCM 1290 / NCIMB 6125 / NCTC 8237 / Type A): tmcAL, tRNA(Met) cytidine acetate ligase (Q0TPM8; physiological direction left-to-right; by sequence model)
- Clostridium perfringens (strain SM101 / Type A): tmcAL, tRNA(Met) cytidine acetate ligase (Q0SS95; physiological direction left-to-right; by sequence model)
- Clostridium tetani (strain Massachusetts / E88): tmcAL, tRNA(Met) cytidine acetate ligase (Q895N4; physiological direction left-to-right; by sequence model)
- Enterococcus faecalis (strain ATCC 700802 / V583): tmcAL, tRNA(Met) cytidine acetate ligase (Q830C2; physiological direction left-to-right; by sequence model)
- Exiguobacterium artemiae (strain DSM 17290 / CCUG 55495 / CIP 109462 / JCM 13490 / 255-15) (Exiguobacterium sibiricum): tmcAL, tRNA(Met) cytidine acetate ligase (B1YIU9; physiological direction left-to-right; by sequence model)
- Exiguobacterium sp. (strain ATCC BAA-1283 / AT1b): tmcAL, tRNA(Met) cytidine acetate ligase (C4L5T3; physiological direction left-to-right; by sequence model)
- Fervidobacterium nodosum (strain ATCC 35602 / DSM 5306 / Rt17-B1): tmcAL, tRNA(Met) cytidine acetate ligase (A7HNV7; physiological direction left-to-right; by sequence model)
- Fusobacterium nucleatum subsp. nucleatum (strain ATCC 25586 / DSM 15643 / BCRC 10681 / CIP 101130 / JCM 8532 / KCTC 2640 / LMG 13131 / VPI 4355): tmcAL, tRNA(Met) cytidine acetate ligase (Q8RFG6; physiological direction left-to-right; by sequence model)
- Geobacillus kaustophilus (strain HTA426): tmcAL, tRNA(Met) cytidine acetate ligase (Q5L0Z2; physiological direction left-to-right; by sequence model)
- Geobacillus sp. (strain WCH70): tmcAL, tRNA(Met) cytidine acetate ligase (C5D8K7; physiological direction left-to-right; by sequence model)
- Geobacillus thermodenitrificans (strain NG80-2): tmcAL, tRNA(Met) cytidine acetate ligase (A4ILZ2; physiological direction left-to-right; by sequence model)
- Halalkalibacterium halodurans (strain ATCC BAA-125 / DSM 18197 / FERM 7344 / JCM 9153 / C-125) (Bacillus halodurans): tmcAL, tRNA(Met) cytidine acetate ligase (Q9K9R0; physiological direction left-to-right; by sequence model)
- Halothermothrix orenii (strain H 168 / OCM 544 / DSM 9562): tmcAL, tRNA(Met) cytidine acetate ligase (B8CWV6; physiological direction left-to-right; by sequence model)
- Kosmotoga olearia (strain ATCC BAA-1733 / DSM 21960 / TBF 19.5.1): tmcAL, tRNA(Met) cytidine acetate ligase (C5CEQ4; physiological direction left-to-right; by sequence model)
- Lachnospira eligens (strain ATCC 27750 / DSM 3376 / VPI C15-48 / C15-B4) (Eubacterium eligens): tmcAL, tRNA(Met) cytidine acetate ligase (C4Z0F4; physiological direction left-to-right; by sequence model)
- Lacticaseibacillus casei (strain BL23) (Lactobacillus casei): tmcAL, tRNA(Met) cytidine acetate ligase (B3WF30; physiological direction left-to-right; by sequence model)
- Lacticaseibacillus paracasei (strain ATCC 334 / BCRC 17002 / CCUG 31169 / CIP 107868 / KCTC 3260 / NRRL B-441) (Lactobacillus paracasei): tmcAL, tRNA(Met) cytidine acetate ligase (Q038B5; physiological direction left-to-right; by sequence model)
- Lactiplantibacillus plantarum (strain ATCC BAA-793 / NCIMB 8826 / WCFS1) (Lactobacillus plantarum): tmcAL, tRNA(Met) cytidine acetate ligase (Q88WT1; physiological direction left-to-right; by sequence model)
- Lactobacillus acidophilus (strain ATCC 700396 / NCK56 / N2 / NCFM): tmcAL, tRNA(Met) cytidine acetate ligase (Q5FIX8; physiological direction left-to-right; by sequence model)
- Lactobacillus delbrueckii subsp. bulgaricus (strain ATCC 11842 / DSM 20081 / BCRC 10696 / JCM 1002 / NBRC 13953 / NCIMB 11778 / NCTC 12712 / WDCM 00102 / Lb 14): tmcAL, tRNA(Met) cytidine acetate ligase (Q1G9B9; physiological direction left-to-right; by sequence model)
- Lactobacillus delbrueckii subsp. bulgaricus (strain ATCC BAA-365 / Lb-18): tmcAL, tRNA(Met) cytidine acetate ligase (Q049G8; physiological direction left-to-right; by sequence model)
- Lactobacillus gasseri (strain ATCC 33323 / DSM 20243 / BCRC 14619 / CIP 102991 / JCM 1131 / KCTC 3163 / NCIMB 11718 / NCTC 13722 / AM63): tmcAL, tRNA(Met) cytidine acetate ligase (Q041W0; physiological direction left-to-right; by sequence model)
- Lactobacillus helveticus (strain DPC 4571): tmcAL, tRNA(Met) cytidine acetate ligase (A8YWC6; physiological direction left-to-right; by sequence model)
- Lactobacillus johnsonii (strain CNCM I-12250 / La1 / NCC 533): tmcAL, tRNA(Met) cytidine acetate ligase (Q74ID3; physiological direction left-to-right; by sequence model)
- Lactococcus lactis subsp. cremoris (strain MG1363): tmcAL, tRNA(Met) cytidine acetate ligase (A2RHW0; physiological direction left-to-right; by sequence model)
- Lactococcus lactis subsp. cremoris (strain SK11): tmcAL, tRNA(Met) cytidine acetate ligase (Q032L8; physiological direction left-to-right; by sequence model)
- Lactococcus lactis subsp. lactis (strain IL1403) (Streptococcus lactis): tmcAL, tRNA(Met) cytidine acetate ligase (Q9CIX6; physiological direction left-to-right; by sequence model)
- Latilactobacillus sakei subsp. sakei (strain 23K) (Lactobacillus sakei subsp. sakei): tmcAL, tRNA(Met) cytidine acetate ligase (Q38VU3; physiological direction left-to-right; by sequence model)
- Leuconostoc citreum (strain KM20): tmcAL, tRNA(Met) cytidine acetate ligase (B1MXI0; physiological direction left-to-right; by sequence model)
- Leuconostoc mesenteroides subsp. mesenteroides (strain ATCC 8293 / DSM 20343 / BCRC 11652 / CCM 1803 / JCM 6124 / NCDO 523 / NBRC 100496 / NCIMB 8023 / NCTC 12954 / NRRL B-1118 / 37Y): tmcAL, tRNA(Met) cytidine acetate ligase (Q03VF1; physiological direction left-to-right; by sequence model)
- Levilactobacillus brevis (strain ATCC 367 / BCRC 12310 / CIP 105137 / JCM 1170 / LMG 11437 / NCIMB 947 / NCTC 947) (Lactobacillus brevis): tmcAL, tRNA(Met) cytidine acetate ligase (Q03RL4; physiological direction left-to-right; by sequence model)
- Ligilactobacillus salivarius (strain UCC118) (Lactobacillus salivarius): tmcAL, tRNA(Met) cytidine acetate ligase (Q1WUM1; physiological direction left-to-right; by sequence model)
- Limosilactobacillus fermentum (strain NBRC 3956 / LMG 18251) (Lactobacillus fermentum): tmcAL, tRNA(Met) cytidine acetate ligase (B2GDA5; physiological direction left-to-right; by sequence model)
- Limosilactobacillus reuteri (strain DSM 20016) (Lactobacillus reuteri): tmcAL, tRNA(Met) cytidine acetate ligase (A5VKW4; physiological direction left-to-right; by sequence model)
- Listeria innocua serovar 6a (strain ATCC BAA-680 / CLIP 11262): tmcAL, tRNA(Met) cytidine acetate ligase (Q929W8; physiological direction left-to-right; by sequence model)
- Listeria monocytogenes serotype 4a (strain HCC23): tmcAL, tRNA(Met) cytidine acetate ligase (B8DH80; physiological direction left-to-right; by sequence model)
- Listeria monocytogenes serotype 4b (strain CLIP80459): tmcAL, tRNA(Met) cytidine acetate ligase (C1KX02; physiological direction left-to-right; by sequence model)
- Listeria monocytogenes serotype 4b (strain F2365): tmcAL, tRNA(Met) cytidine acetate ligase (Q71XW5; physiological direction left-to-right; by sequence model)
- Listeria monocytogenes serovar 1/2a (strain ATCC BAA-679 / EGD-e): tmcAL, tRNA(Met) cytidine acetate ligase (Q8Y5L0; physiological direction left-to-right; by sequence model)
- Listeria welshimeri serovar 6b (strain ATCC 35897 / DSM 20650 / CCUG 15529 / CIP 8149 / NCTC 11857 / SLCC 5334 / V8): tmcAL, tRNA(Met) cytidine acetate ligase (A0AKE9; physiological direction left-to-right; by sequence model)
- Lysinibacillus sphaericus (strain C3-41): tmcAL, tRNA(Met) cytidine acetate ligase (B1HPX1; physiological direction left-to-right; by sequence model)
- Mesomycoplasma hyopneumoniae (strain 232) (Mycoplasma hyopneumoniae): tmcAL, tRNA(Met) cytidine acetate ligase (Q601T9; physiological direction left-to-right; by sequence model)
- Mesomycoplasma hyopneumoniae (strain 7448) (Mycoplasma hyopneumoniae): tmcAL, tRNA(Met) cytidine acetate ligase (Q4A898; physiological direction left-to-right; by sequence model)
- Mesomycoplasma hyopneumoniae (strain J / ATCC 25934 / NCTC 10110) (Mycoplasma hyopneumoniae): tmcAL, tRNA(Met) cytidine acetate ligase (Q4AA71; physiological direction left-to-right; by sequence model)
- Mycoplasma mobile (strain ATCC 43663 / 163K / NCTC 11711) (Mesomycoplasma mobile): tmcAL, tRNA(Met) cytidine acetate ligase (Q6KHT7; physiological direction left-to-right; by sequence model)
- Mycoplasmopsis pulmonis (strain UAB CTIP) (Mycoplasma pulmonis): tmcAL, tRNA(Met) cytidine acetate ligase (Q98QQ2; physiological direction left-to-right; by sequence model)
- Mycoplasmopsis synoviae (strain 53) (Mycoplasma synoviae): tmcAL, tRNA(Met) cytidine acetate ligase (Q4A6N9; physiological direction left-to-right; by sequence model)
- Natranaerobius thermophilus (strain ATCC BAA-1301 / DSM 18059 / JW/NM-WN-LF): tmcAL, tRNA(Met) cytidine acetate ligase (B2A2M1; physiological direction left-to-right; by sequence model)
- Oceanobacillus iheyensis (strain DSM 14371 / CIP 107618 / JCM 11309 / KCTC 3954 / HTE831): tmcAL, tRNA(Met) cytidine acetate ligase (Q8ER61; physiological direction left-to-right; by sequence model)
- Oenococcus oeni (strain ATCC BAA-331 / PSU-1): tmcAL, tRNA(Met) cytidine acetate ligase (Q04FE3; physiological direction left-to-right; by sequence model)
- Pediococcus pentosaceus (strain ATCC 25745 / CCUG 21536 / LMG 10740 / 183-1w): tmcAL, tRNA(Met) cytidine acetate ligase (Q03GA1; physiological direction left-to-right; by sequence model)
- Shouchella clausii (strain KSM-K16) (Alkalihalobacillus clausii): tmcAL, tRNA(Met) cytidine acetate ligase (Q5WFF2; physiological direction left-to-right; by sequence model)
- Staphylococcus aureus (strain COL): tmcAL, tRNA(Met) cytidine acetate ligase (Q5HGV8; physiological direction left-to-right; by sequence model)
- Staphylococcus aureus (strain JH1): tmcAL, tRNA(Met) cytidine acetate ligase (A6U0U3; physiological direction left-to-right; by sequence model)
- Staphylococcus aureus (strain JH9): tmcAL, tRNA(Met) cytidine acetate ligase (A5IS12; physiological direction left-to-right; by sequence model)
- Staphylococcus aureus (strain MRSA252): tmcAL, tRNA(Met) cytidine acetate ligase (Q6GHW0; physiological direction left-to-right; by sequence model)
- Staphylococcus aureus (strain MSSA476): tmcAL, tRNA(Met) cytidine acetate ligase (Q6GA89; physiological direction left-to-right; by sequence model)
- Staphylococcus aureus (strain MW2): tmcAL, tRNA(Met) cytidine acetate ligase (Q7A154; physiological direction left-to-right; by sequence model)
- Staphylococcus aureus (strain Mu3 / ATCC 700698): tmcAL, tRNA(Met) cytidine acetate ligase (A7X141; physiological direction left-to-right; by sequence model)
- Staphylococcus aureus (strain Mu50 / ATCC 700699): tmcAL, tRNA(Met) cytidine acetate ligase (Q99UX8; physiological direction left-to-right; by sequence model)
- Staphylococcus aureus (strain N315): tmcAL, tRNA(Met) cytidine acetate ligase (Q7A658; physiological direction left-to-right; by sequence model)
- Staphylococcus aureus (strain NCTC 8325 / PS 47): tmcAL, tRNA(Met) cytidine acetate ligase (Q2FZF4; physiological direction left-to-right; by sequence model)
- Staphylococcus aureus (strain USA300 / TCH1516): tmcAL, tRNA(Met) cytidine acetate ligase (A8Z1Q9; physiological direction left-to-right; by sequence model)
- Staphylococcus aureus (strain USA300): tmcAL, tRNA(Met) cytidine acetate ligase (Q2FHV5; physiological direction left-to-right; by sequence model)
- Staphylococcus aureus (strain bovine RF122 / ET3-1): tmcAL, tRNA(Met) cytidine acetate ligase (Q2YX99; physiological direction left-to-right; by sequence model)
- Staphylococcus carnosus (strain TM300): tmcAL, tRNA(Met) cytidine acetate ligase (B9DPU4; physiological direction left-to-right; by sequence model)
- Staphylococcus epidermidis (strain ATCC 12228 / FDA PCI 1200): tmcAL, tRNA(Met) cytidine acetate ligase (Q8CSZ4; physiological direction left-to-right; by sequence model)
- Staphylococcus epidermidis (strain ATCC 35984 / DSM 28319 / BCRC 17069 / CCUG 31568 / BM 3577 / RP62A): tmcAL, tRNA(Met) cytidine acetate ligase (Q5HQ41; physiological direction left-to-right; by sequence model)
- Staphylococcus haemolyticus (strain JCSC1435): tmcAL, tRNA(Met) cytidine acetate ligase (Q4L5D9; physiological direction left-to-right; by sequence model)
- Staphylococcus saprophyticus subsp. saprophyticus (strain ATCC 15305 / DSM 20229 / NCIMB 8711 / NCTC 7292 / S-41): tmcAL, tRNA(Met) cytidine acetate ligase (Q49WQ0; physiological direction left-to-right; by sequence model)
- Streptococcus agalactiae serotype III (strain NEM316): tmcAL, tRNA(Met) cytidine acetate ligase (Q8E3Q6; physiological direction left-to-right; by sequence model)
- Streptococcus agalactiae serotype Ia (strain ATCC 27591 / A909 / CDC SS700): tmcAL, tRNA(Met) cytidine acetate ligase (Q3JZN3; physiological direction left-to-right; by sequence model)
- Streptococcus agalactiae serotype V (strain ATCC BAA-611 / 2603 V/R): tmcAL, tRNA(Met) cytidine acetate ligase (Q8DY37; physiological direction left-to-right; by sequence model)
- Streptococcus equi subsp. equi (strain 4047): tmcAL, tRNA(Met) cytidine acetate ligase (C0M8A9; physiological direction left-to-right; by sequence model)
- Streptococcus equi subsp. zooepidemicus (strain H70): tmcAL, tRNA(Met) cytidine acetate ligase (C0MG35; physiological direction left-to-right; by sequence model)
- Streptococcus equi subsp. zooepidemicus (strain MGCS10565): tmcAL, tRNA(Met) cytidine acetate ligase (B4U4U5; physiological direction left-to-right; by sequence model)
- Streptococcus gordonii (strain Challis / ATCC 35105 / BCRC 15272 / CH1 / DL1 / V288): tmcAL, tRNA(Met) cytidine acetate ligase (A8AVF8; physiological direction left-to-right; by sequence model)
- Streptococcus mutans serotype c (strain ATCC 700610 / UA159): tmcAL, tRNA(Met) cytidine acetate ligase (Q8DSJ2; physiological direction left-to-right; by sequence model)
- Streptococcus pneumoniae (strain 70585): tmcAL, tRNA(Met) cytidine acetate ligase (C1C8X8; physiological direction left-to-right; by sequence model)
- Streptococcus pneumoniae (strain ATCC 700669 / Spain 23F-1): tmcAL, tRNA(Met) cytidine acetate ligase (B8ZMR7; physiological direction left-to-right; by sequence model)
- Streptococcus pneumoniae (strain ATCC BAA-255 / R6): tmcAL, tRNA(Met) cytidine acetate ligase (Q8DNR1; physiological direction left-to-right; by sequence model)
- Streptococcus pneumoniae (strain CGSP14): tmcAL, tRNA(Met) cytidine acetate ligase (B2IS93; physiological direction left-to-right; by sequence model)
- Streptococcus pneumoniae (strain Hungary19A-6): tmcAL, tRNA(Met) cytidine acetate ligase (B1I7K5; physiological direction left-to-right; by sequence model)
- Streptococcus pneumoniae (strain JJA): tmcAL, tRNA(Met) cytidine acetate ligase (C1CFW4; physiological direction left-to-right; by sequence model)
- Streptococcus pneumoniae (strain P1031): tmcAL, tRNA(Met) cytidine acetate ligase (C1CM77; physiological direction left-to-right; by sequence model)
- Streptococcus pneumoniae (strain Taiwan19F-14): tmcAL, tRNA(Met) cytidine acetate ligase (C1CT01; physiological direction left-to-right; by sequence model)
- Streptococcus pneumoniae serotype 19F (strain G54): tmcAL, tRNA(Met) cytidine acetate ligase (B5E7G3; physiological direction left-to-right; by sequence model)
- Streptococcus pneumoniae serotype 2 (strain D39 / NCTC 7466): tmcAL, tRNA(Met) cytidine acetate ligase (Q04J33; physiological direction left-to-right; by sequence model)
- Streptococcus pneumoniae serotype 4 (strain ATCC BAA-334 / TIGR4): tmcAL, tRNA(Met) cytidine acetate ligase (Q97P99; physiological direction left-to-right; by sequence model)
- Streptococcus pyogenes serotype M1: tmcAL, tRNA(Met) cytidine acetate ligase (Q9A1E8; physiological direction left-to-right; by sequence model)
- Streptococcus pyogenes serotype M12 (strain MGAS2096): tmcAL, tRNA(Met) cytidine acetate ligase (Q1JDH1; physiological direction left-to-right; by sequence model)
- Streptococcus pyogenes serotype M12 (strain MGAS9429): tmcAL, tRNA(Met) cytidine acetate ligase (Q1JNE5; physiological direction left-to-right; by sequence model)
- Streptococcus pyogenes serotype M18 (strain MGAS8232): tmcAL, tRNA(Met) cytidine acetate ligase (Q7CNK9; physiological direction left-to-right; by sequence model)
- Streptococcus pyogenes serotype M2 (strain MGAS10270): tmcAL, tRNA(Met) cytidine acetate ligase (Q1JIJ4; physiological direction left-to-right; by sequence model)
- Streptococcus pyogenes serotype M28 (strain MGAS6180): tmcAL, tRNA(Met) cytidine acetate ligase (Q48V83; physiological direction left-to-right; by sequence model)
- Streptococcus pyogenes serotype M3 (strain ATCC BAA-595 / MGAS315): tmcAL, tRNA(Met) cytidine acetate ligase (P0DH16; physiological direction left-to-right; by sequence model)
- Streptococcus pyogenes serotype M3 (strain SSI-1): tmcAL, tRNA(Met) cytidine acetate ligase (P0DH17; physiological direction left-to-right; by sequence model)
- Streptococcus pyogenes serotype M4 (strain MGAS10750): tmcAL, tRNA(Met) cytidine acetate ligase (Q1J8E9; physiological direction left-to-right; by sequence model)
- Streptococcus pyogenes serotype M49 (strain NZ131): tmcAL, tRNA(Met) cytidine acetate ligase (B5XJU1; physiological direction left-to-right; by sequence model)
- Streptococcus pyogenes serotype M5 (strain Manfredo): tmcAL, tRNA(Met) cytidine acetate ligase (A2RGC9; physiological direction left-to-right; by sequence model)
- Streptococcus pyogenes serotype M6 (strain ATCC BAA-946 / MGAS10394): tmcAL, tRNA(Met) cytidine acetate ligase (Q5XDT3; physiological direction left-to-right; by sequence model)
- Streptococcus sanguinis (strain SK36): tmcAL, tRNA(Met) cytidine acetate ligase (A3CLH1; physiological direction left-to-right; by sequence model)
- Streptococcus suis (strain 98HAH33): tmcAL, tRNA(Met) cytidine acetate ligase (A4VZI7; physiological direction left-to-right; by sequence model)
- Streptococcus thermophilus (strain ATCC BAA-250 / LMG 18311): tmcAL, tRNA(Met) cytidine acetate ligase (Q5M323; physiological direction left-to-right; by sequence model)
- Streptococcus thermophilus (strain ATCC BAA-491 / LMD-9): tmcAL, tRNA(Met) cytidine acetate ligase (Q03J93; physiological direction left-to-right; by sequence model)
- Streptococcus thermophilus (strain CNRZ 1066): tmcAL, tRNA(Met) cytidine acetate ligase (Q5LYG0; physiological direction left-to-right; by sequence model)
- Streptococcus uberis (strain ATCC BAA-854 / 0140J): tmcAL, tRNA(Met) cytidine acetate ligase (B9DTN0; physiological direction left-to-right; by sequence model)
- Syntrophomonas wolfei subsp. wolfei (strain DSM 2245B / Goettingen): tmcAL, tRNA(Met) cytidine acetate ligase (Q0AYW7; physiological direction left-to-right; by sequence model)
- Syntrophotalea carbinolica (strain DSM 2380 / NBRC 103641 / GraBd1) (Pelobacter carbinolicus): tmcAL, tRNA(Met) cytidine acetate ligase (Q3A287; physiological direction left-to-right; by sequence model)
- Thermoanaerobacter pseudethanolicus (strain ATCC 33223 / 39E) (Clostridium thermohydrosulfuricum): tmcAL, tRNA(Met) cytidine acetate ligase (B0K9Y8; physiological direction left-to-right; by sequence model)
- Thermoanaerobacter sp. (strain X514): tmcAL, tRNA(Met) cytidine acetate ligase (B0K1X1; physiological direction left-to-right; by sequence model)
- Thermosipho africanus (strain TCF52B): tmcAL, tRNA(Met) cytidine acetate ligase (B7IEZ2; physiological direction left-to-right; by sequence model)
- Thermosipho melanesiensis (strain DSM 12029 / CIP 104789 / BI429): tmcAL, tRNA(Met) cytidine acetate ligase (A6LP38; physiological direction left-to-right; by sequence model)
- Thermotoga maritima (strain ATCC 43589 / DSM 3109 / JCM 10099 / NBRC 100826 / MSB8): tmcAL, tRNA(Met) cytidine acetate ligase (Q9X1K1; physiological direction left-to-right; by sequence model)
- Thermotoga petrophila (strain ATCC BAA-488 / DSM 13995 / JCM 10881 / RKU-1): tmcAL, tRNA(Met) cytidine acetate ligase (A5IM70; physiological direction left-to-right; by sequence model)

Literature: PMID:30150682
